Pathway: pyrroloquinoline quinone biosynthesis
Organism: Pseudomonas putida (strain GB-1)

Class: Cofactor biosynthesis

Member: Coenzyme PQQ synthesis protein B, gene pqqB (PputGB1_0408), UniProt B0KJ69
  Function: May be involved in the transport of PQQ or its precursor to the periplasm.
  Evidence for the pathway: by sequence model
Member: Pyrroloquinoline-quinone synthase, gene pqqC (PputGB1_0407), UniProt B0KJ68, EC 1.3.3.11
  6-(2-amino-2-carboxyethyl)-7,8-dioxo-1,2,3,4,7,8-hexahydroquinoline-2,4-dicarboxylate + 3 O2 = pyrroloquinoline quinone + 2 H2O2 + 2 H2O + H(+) [RHEA:10692]
  Function: Ring cyclization and eight-electron oxidation of 3a-(2-amino-2-carboxyethyl)-4,5-dioxo-4,5,6,7,8,9-hexahydroquinoline-7,9-dicarboxylic-acid to PQQ.
  Evidence for the pathway: by sequence model
